Hydrogen Peroxide (part 3 of 7)
Mus musculus, Comparative Toxicogenomics Database, MeSH D006861

- [Hydrogen Peroxide co-treated with N-(oxo-5,6-dihydrophenanthridin-2-yl)-N,N-dimethylacetamide hydrochloride] results in increased phosphorylation of LARP4 protein (PMID 31494107)
- Metformin inhibits the reaction [Hydrogen Peroxide results in increased expression of LDLR protein] (PMID 29499335)
- LEPR mutant form results in increased susceptibility to Hydrogen Peroxide (PMID 27151219)
- Hydrogen Peroxide promotes the reaction [LHB protein results in increased phosphorylation of and results in increased activity of MAPK1 protein] (PMID 21220312)
- Hydrogen Peroxide promotes the reaction [LHB protein results in increased phosphorylation of and results in increased activity of MAPK3 protein] (PMID 21220312)
- [Hydrogen Peroxide co-treated with N-(oxo-5,6-dihydrophenanthridin-2-yl)-N,N-dimethylacetamide hydrochloride] results in increased phosphorylation of LIN54 protein (PMID 31494107)
- [Hydrogen Peroxide co-treated with N-(oxo-5,6-dihydrophenanthridin-2-yl)-N,N-dimethylacetamide hydrochloride] results in increased phosphorylation of LRRC47 protein (PMID 31494107)
- LRRK2 protein results in increased susceptibility to Hydrogen Peroxide (PMID 19692353)
- [Hydrogen Peroxide co-treated with N-(oxo-5,6-dihydrophenanthridin-2-yl)-N,N-dimethylacetamide hydrochloride] results in increased phosphorylation of LUC7L3 protein (PMID 31494107)
- [Hydrogen Peroxide co-treated with N-(oxo-5,6-dihydrophenanthridin-2-yl)-N,N-dimethylacetamide hydrochloride] results in increased phosphorylation of MACF1 protein (PMID 31494107)
- [Hydrogen Peroxide co-treated with N-(oxo-5,6-dihydrophenanthridin-2-yl)-N,N-dimethylacetamide hydrochloride] results in increased phosphorylation of MAP1B protein (PMID 31494107)
- [Hydrogen Peroxide co-treated with procyanidin B2] results in increased expression of MAP1LC3B mRNA (PMID 27057282)
- [Hydrogen Peroxide co-treated with N-(oxo-5,6-dihydrophenanthridin-2-yl)-N,N-dimethylacetamide hydrochloride] results in increased phosphorylation of MAP4 protein (PMID 31494107)
- [Hydrogen Peroxide co-treated with N-(oxo-5,6-dihydrophenanthridin-2-yl)-N,N-dimethylacetamide hydrochloride] results in increased phosphorylation of MAP6 protein (PMID 31494107)
- 1,2-Dihydroxybenzene-3,5-Disulfonic Acid Disodium Salt inhibits the reaction [Hydrogen Peroxide results in increased activity of MAPK1 protein] (PMID 14975446)
- 2-(2-amino-3-methoxyphenyl)-4H-1-benzopyran-4-one inhibits the reaction [Hydrogen Peroxide results in increased activity of MAPK1 protein] (PMID 11551972)
- [2-(2-amino-3-methoxyphenyl)-4H-1-benzopyran-4-one results in decreased activity of [MAPK1 protein co-treated with MAPK3 protein]] which results in decreased susceptibility to Hydrogen Peroxide (PMID 14975446)
- Acetylcysteine inhibits the reaction [Hydrogen Peroxide results in increased phosphorylation of MAPK1 protein] (PMID 19038359)
- AG 1879 inhibits the reaction [Hydrogen Peroxide results in increased phosphorylation of MAPK1 protein] (PMID 14737115)
- Deferoxamine inhibits the reaction [[Hydrogen Peroxide co-treated with TNFSF11 protein] results in increased phosphorylation of MAPK1 protein] (PMID 31238089)
- erigeroflavanone inhibits the reaction [Hydrogen Peroxide results in increased phosphorylation of MAPK1 protein] (PMID 19557877)
- Glutathione inhibits the reaction [Hydrogen Peroxide results in increased phosphorylation of MAPK1 protein] (PMID 12083801)
- [Hydrogen Peroxide affects the activity of PDGFRB protein] which results in increased activity of MAPK1 protein (PMID 14975446)
- [Hydrogen Peroxide affects the activity of PRKCD protein] which results in increased activity of MAPK1 protein (PMID 14975446)
- [Hydrogen Peroxide affects the activity of SRC protein] which results in increased activity of MAPK1 protein (PMID 14975446)
- Hydrogen Peroxide affects the reaction [SHC1 protein affects the phosphorylation of MAPK1 protein] (PMID 16972253)
- [Hydrogen Peroxide co-treated with TNFSF11 protein] results in increased phosphorylation of MAPK1 protein (PMID 31238089)
- N-acetyl-Cys-Gly-Pro-Cys-amide inhibits the reaction [Hydrogen Peroxide results in increased phosphorylation of MAPK1 protein] (PMID 16386719)
- N-acetyl glycine cysteine amide inhibits the reaction [Hydrogen Peroxide results in increased phosphorylation of MAPK1 protein] (PMID 16386719)
- RAF1 protein affects the susceptibility to [Hydrogen Peroxide results in increased activity of MAPK1 protein] (PMID 14975446)
- RTKI cpd inhibits the reaction [Hydrogen Peroxide results in increased phosphorylation of MAPK1 protein] (PMID 14737115)
- SOD2 protein affects the reaction [Hydrogen Peroxide results in increased activity of MAPK1 protein] (PMID 14975446)
- MAPK10 results in increased susceptibility to Hydrogen Peroxide (PMID 20418776)
- PRDX1 protein promotes the reaction [Hydrogen Peroxide results in increased phosphorylation of MAPK14 protein] (PMID 16880205)
- 1,2-Dihydroxybenzene-3,5-Disulfonic Acid Disodium Salt inhibits the reaction [Hydrogen Peroxide results in increased activity of MAPK3 protein] (PMID 14975446)
- Acetylcysteine inhibits the reaction [Hydrogen Peroxide results in increased expression of MAPK3 protein modified form] (PMID 19038359)
- AG 1879 inhibits the reaction [Hydrogen Peroxide results in increased phosphorylation of MAPK3 protein] (PMID 14737115)
- Deferoxamine inhibits the reaction [[Hydrogen Peroxide co-treated with TNFSF11 protein] results in increased phosphorylation of MAPK3 protein] (PMID 31238089)
- erigeroflavanone inhibits the reaction [Hydrogen Peroxide results in increased phosphorylation of MAPK3 protein] (PMID 19557877)
- Glutathione inhibits the reaction [Hydrogen Peroxide results in increased phosphorylation of MAPK3 protein] (PMID 12083801)
- [Hydrogen Peroxide affects the activity of PDGFRB protein] which results in increased activity of MAPK3 protein (PMID 14975446)
- [Hydrogen Peroxide affects the activity of PRKCD protein] which results in increased activity of MAPK3 protein (PMID 14975446)
- [Hydrogen Peroxide affects the activity of SRC protein] which results in increased activity of MAPK3 protein (PMID 14975446)
- Hydrogen Peroxide affects the reaction [SHC1 protein affects the phosphorylation of MAPK3 protein] (PMID 16972253)
- [Hydrogen Peroxide co-treated with TNFSF11 protein] results in increased phosphorylation of MAPK3 protein (PMID 31238089)
- MAPK3 protein affects the susceptibility to Hydrogen Peroxide (PMID 14975446)
- N-acetyl-Cys-Gly-Pro-Cys-amide inhibits the reaction [Hydrogen Peroxide results in increased phosphorylation of MAPK3 protein] (PMID 16386719)
- N-acetyl glycine cysteine amide inhibits the reaction [Hydrogen Peroxide results in increased phosphorylation of MAPK3 protein] (PMID 16386719)
- RAF1 protein affects the susceptibility to [Hydrogen Peroxide results in increased activity of MAPK3 protein] (PMID 14975446)
- RTKI cpd inhibits the reaction [Hydrogen Peroxide results in increased phosphorylation of MAPK3 protein] (PMID 14737115)
- SOD2 protein affects the reaction [Hydrogen Peroxide results in increased activity of MAPK3 protein] (PMID 14975446)
- U 0126 inhibits the reaction [Hydrogen Peroxide results in increased phosphorylation of MAPK7 protein] (PMID 14737115)
- Chenodeoxycholic Acid inhibits the reaction [Hydrogen Peroxide results in increased phosphorylation of MAPK8 protein] (PMID 25496033)
- GW 4064 inhibits the reaction [Hydrogen Peroxide results in increased phosphorylation of MAPK8 protein] (PMID 25496033)
- TXNIP promotes the reaction [Hydrogen Peroxide results in increased activity of MAPK8 protein] (PMID 10843682)
- Chenodeoxycholic Acid inhibits the reaction [Hydrogen Peroxide results in increased phosphorylation of MAPK9 protein] (PMID 25496033)
- GW 4064 inhibits the reaction [Hydrogen Peroxide results in increased phosphorylation of MAPK9 protein] (PMID 25496033)
- [Hydrogen Peroxide co-treated with N-(oxo-5,6-dihydrophenanthridin-2-yl)-N,N-dimethylacetamide hydrochloride] results in increased phosphorylation of MARCKS protein (PMID 31494107)
- [Hydrogen Peroxide co-treated with N-(oxo-5,6-dihydrophenanthridin-2-yl)-N,N-dimethylacetamide hydrochloride] results in increased phosphorylation of MAST4 protein (PMID 31494107)
- [Hydrogen Peroxide co-treated with N-(oxo-5,6-dihydrophenanthridin-2-yl)-N,N-dimethylacetamide hydrochloride] results in increased phosphorylation of MDC1 protein (PMID 31494107)
- N-(oxo-5,6-dihydrophenanthridin-2-yl)-N,N-dimethylacetamide hydrochloride promotes the reaction [Hydrogen Peroxide results in increased phosphorylation of MDC1 protein] (PMID 31494107)
- Hydrogen Peroxide promotes the reaction [TRP53 protein results in increased expression of MDM2] (PMID 21552291)
- MICAL2 mRNA promotes the reaction [Carbon Tetrachloride results in increased abundance of Hydrogen Peroxide] (PMID 32659284)
- MIR203 mRNA inhibits the reaction [Carbon Tetrachloride results in increased abundance of Hydrogen Peroxide] (PMID 32659284)
- necrostatin-1 inhibits the reaction [Hydrogen Peroxide results in increased expression of MLKL protein] (PMID 35112789)
- Phycocyanin inhibits the reaction [Hydrogen Peroxide results in increased expression of MLKL protein] (PMID 35112789)
- Sodium Selenite inhibits the reaction [Hydrogen Peroxide results in decreased expression of MMP2 mRNA] (PMID 17997286)
- caffeic acid inhibits the reaction [Tetradecanoylphorbol Acetate promotes the reaction [MPO protein results in increased metabolism of Hydrogen Peroxide]] (PMID 22036979)
- MPO protein results in increased metabolism of Hydrogen Peroxide (PMID 22036979)
- Tetradecanoylphorbol Acetate promotes the reaction [MPO protein results in increased metabolism of Hydrogen Peroxide] (PMID 22036979)
- [Hydrogen Peroxide co-treated with N-(oxo-5,6-dihydrophenanthridin-2-yl)-N,N-dimethylacetamide hydrochloride] results in increased phosphorylation of MPRIP protein (PMID 31494107)
- MS4A2 protein mutant form inhibits the reaction [Antigens results in increased abundance of Hydrogen Peroxide] (PMID 19467708)
- MS4A2 protein mutant form inhibits the reaction [Wortmannin inhibits the reaction [Antigens results in increased abundance of Hydrogen Peroxide]] (PMID 19467708)
- [Hydrogen Peroxide co-treated with N-(oxo-5,6-dihydrophenanthridin-2-yl)-N,N-dimethylacetamide hydrochloride] results in increased phosphorylation of MSN protein (PMID 31494107)
- [ferric nitrilotriacetate co-treated with Hydrogen Peroxide] inhibits the reaction [MT1 protein binds to Cadmium] (PMID 22001350)
- [ferric nitrilotriacetate co-treated with Hydrogen Peroxide] inhibits the reaction [MT1 protein binds to Zinc] (PMID 22001350)
- [MT1 gene mutant form co-treated with MT2 gene mutant form] results in increased susceptibility to Hydrogen Peroxide (PMID 22914987)
- MTF1 protein affects the reaction [Hydrogen Peroxide results in increased expression of MT1 mRNA] (PMID 14998373)
- [ferric nitrilotriacetate co-treated with Hydrogen Peroxide] inhibits the reaction [MT2 protein binds to Cadmium] (PMID 22001350)
- MTF1 results in decreased susceptibility to Hydrogen Peroxide (PMID 16508004)
- [Hydrogen Peroxide co-treated with N-(oxo-5,6-dihydrophenanthridin-2-yl)-N,N-dimethylacetamide hydrochloride] results in increased phosphorylation of MXRA7 protein (PMID 31494107)
- [Hydrogen Peroxide co-treated with N-(oxo-5,6-dihydrophenanthridin-2-yl)-N,N-dimethylacetamide hydrochloride] results in increased phosphorylation of MYC protein (PMID 31494107)
- Amifostine inhibits the reaction [Hydrogen Peroxide results in increased phosphorylation of MYL2 protein] (PMID 19010997)
- N-(oxo-5,6-dihydrophenanthridin-2-yl)-N,N-dimethylacetamide hydrochloride promotes the reaction [Hydrogen Peroxide results in increased phosphorylation of NASP protein] (PMID 31494107)
- N-(oxo-5,6-dihydrophenanthridin-2-yl)-N,N-dimethylacetamide hydrochloride promotes the reaction [Hydrogen Peroxide results in increased phosphorylation of NCAPH2 protein] (PMID 31494107)
- Aspirin inhibits the reaction [Hydrogen Peroxide results in increased expression of NCF1 mRNA] (PMID 22306536)
- Losartan inhibits the reaction [Hydrogen Peroxide results in increased expression of NCF1 mRNA] (PMID 22306536)
- [Hydrogen Peroxide co-treated with N-(oxo-5,6-dihydrophenanthridin-2-yl)-N,N-dimethylacetamide hydrochloride] results in increased phosphorylation of NCKAP5L protein (PMID 31494107)
- Polyphenols inhibits the reaction [Hydrogen Peroxide results in decreased expression of ND1 protein] (PMID 30316844)
- N-(oxo-5,6-dihydrophenanthridin-2-yl)-N,N-dimethylacetamide hydrochloride inhibits the reaction [Hydrogen Peroxide results in increased phosphorylation of NEDD4 protein] (PMID 31494107)
- [Hydrogen Peroxide co-treated with N-(oxo-5,6-dihydrophenanthridin-2-yl)-N,N-dimethylacetamide hydrochloride] results in increased phosphorylation of NES protein (PMID 31494107)
- N-(oxo-5,6-dihydrophenanthridin-2-yl)-N,N-dimethylacetamide hydrochloride promotes the reaction [Hydrogen Peroxide results in increased phosphorylation of NES protein] (PMID 31494107)
- Sodium Selenite inhibits the reaction [Hydrogen Peroxide results in decreased expression of NES mRNA] (PMID 17997286)
- coenzyme Q10 affects the reaction [[Hydrogen Peroxide co-treated with TNFSF11 protein] affects the expression of NFATC1 mRNA] (PMID 33754447)
- coenzyme Q10 affects the reaction [[Hydrogen Peroxide co-treated with TNFSF11 protein] affects the expression of NFATC1 protein] (PMID 33754447)
- [Hydrogen Peroxide co-treated with TNFSF11 protein] affects the expression of NFATC1 mRNA (PMID 33754447)
- [Hydrogen Peroxide co-treated with TNFSF11 protein] affects the expression of NFATC1 protein (PMID 33754447)
- Hydrogen Peroxide inhibits the reaction [Ionomycin results in decreased phosphorylation of NFATC1 protein] (PMID 12203019)
- protosappanin A inhibits the reaction [Hydrogen Peroxide results in increased expression of NFATC1 mRNA] (PMID 31966594)
- 1,2-dithiol-3-thione promotes the reaction [NFE2L2 results in decreased susceptibility to Hydrogen Peroxide] (PMID 18367636)
- [1,2-dithiol-3-thione results in increased activity of NFE2L2 protein] inhibits the reaction [Hydrogen Peroxide results in increased oxidation of TXN1 protein] (PMID 22495766)
- [1,2-dithiol-3-thione results in increased activity of NFE2L2 protein] inhibits the reaction [Hydrogen Peroxide results in increased oxidation of TXN2 protein] (PMID 22495766)
- [1,2-dithiol-3-thione results in increased activity of NFE2L2 protein] which results in decreased susceptibility to Hydrogen Peroxide (PMID 22495766)
- Hydrogen Peroxide promotes the reaction [NFE2L2 protein binds to NQO1 promoter] (PMID 25922074)
- Hydrogen Peroxide promotes the reaction [NFE2L2 protein binds to PSMB5 promoter] (PMID 22308036)
- Hydrogen Peroxide promotes the reaction [NFE2L2 protein binds to SULT1E1 promoter] (PMID 25922074)
- Hydrogen Peroxide results in increased expression of and affects the localization of NFE2L2 protein (PMID 22308036)
- [NFE2L2 affects the susceptibility to sulforaphane] which affects the susceptibility to Hydrogen Peroxide (PMID 19303893)
- NFE2L2 protein affects the reaction [Hydrogen Peroxide results in increased expression of PSMB1 protein] (PMID 22308036)
- NFE2L2 protein affects the reaction [Hydrogen Peroxide results in increased expression of PSME1 protein] (PMID 22308036)
- NFE2L2 results in decreased susceptibility to Hydrogen Peroxide (PMID 18367636)
- SIRT6 protein affects the reaction [Hydrogen Peroxide affects the expression of NFE2L2 protein] (PMID 36356655)
- Tretinoin inhibits the reaction [Hydrogen Peroxide results in increased expression of NFE2L2 protein] (PMID 22308036)
- N-(oxo-5,6-dihydrophenanthridin-2-yl)-N,N-dimethylacetamide hydrochloride inhibits the reaction [Hydrogen Peroxide results in increased phosphorylation of NFIA protein] (PMID 31494107)
- [Hydrogen Peroxide co-treated with N-(oxo-5,6-dihydrophenanthridin-2-yl)-N,N-dimethylacetamide hydrochloride] results in increased phosphorylation of NFIL3 protein (PMID 31494107)
- Hydrogen Peroxide promotes the reaction [NFKB1 protein binds to NFKB1 protein] (PMID 11728812)
- Hydrogen Peroxide promotes the reaction [NFKB1 protein binds to RELA protein] (PMID 11728812)
- Hydrogen Peroxide promotes the reaction [NFKB1 protein binds to RELB protein] (PMID 11728812)
- Hydrogen Peroxide affects the localization of and results in increased activity of NFKBIA protein (PMID 24558376)
- NFKBIA protein affects the susceptibility to Hydrogen Peroxide (PMID 15746559)
- PTPN6 protein inhibits the reaction [Hydrogen Peroxide results in decreased phosphorylation of NFKBIA protein] (PMID 18441283)
- SN50 peptide inhibits the reaction [Hydrogen Peroxide results in increased phosphorylation of NFKBIA protein] (PMID 26447207)
- NLRP10 gene mutant form inhibits the reaction [Tobacco Smoke Pollution results in increased chemical synthesis of Hydrogen Peroxide] (PMID 29501574)
- NLRP3 gene mutant form results in decreased susceptibility to Hydrogen Peroxide (PMID 23619996)
- NME1 protein affects the susceptibility to Hydrogen Peroxide (PMID 28077425)
- NMNAT3 protein results in decreased susceptibility to Hydrogen Peroxide (PMID 18463239)
- [Hydrogen Peroxide co-treated with N-(oxo-5,6-dihydrophenanthridin-2-yl)-N,N-dimethylacetamide hydrochloride] results in increased phosphorylation of NOP2 protein (PMID 31494107)
- Hydrogen Peroxide inhibits the reaction [Benzo(a)pyrene results in increased expression of NQO1 protein] (PMID 21569840)
- NQO1 gene mutant form promotes the reaction [Glucose results in increased chemical synthesis of Hydrogen Peroxide] (PMID 27558805)
- NQO1 gene mutant form promotes the reaction [Vitamin K 3 results in increased chemical synthesis of Hydrogen Peroxide] (PMID 27558805)
- Sodium Selenite promotes the reaction [Hydrogen Peroxide results in decreased expression of NTRK2 mRNA] (PMID 17997286)
- [Hydrogen Peroxide co-treated with N-(oxo-5,6-dihydrophenanthridin-2-yl)-N,N-dimethylacetamide hydrochloride] results in increased phosphorylation of NUP93 protein (PMID 31494107)
- 2-(2-amino-3-methoxyphenyl)-4H-1-benzopyran-4-one inhibits the reaction [OCLN protein results in increased susceptibility to Hydrogen Peroxide] (PMID 16982755)
- OCLN protein results in increased susceptibility to Hydrogen Peroxide (PMID 16982755)
- Iron-Dextran Complex promotes the reaction [Hydrogen Peroxide results in increased activity of ODC1 protein] (PMID 12065085)
- Iron promotes the reaction [Hydrogen Peroxide results in increased activity of ODC1 protein] (PMID 12065085)
- coenzyme Q10 affects the reaction [[Hydrogen Peroxide co-treated with TNFSF11 protein] affects the expression of OSCAR mRNA] (PMID 33754447)
- coenzyme Q10 affects the reaction [[Hydrogen Peroxide co-treated with TNFSF11 protein] affects the expression of OSCAR protein] (PMID 33754447)
- [Hydrogen Peroxide co-treated with TNFSF11 protein] affects the expression of OSCAR mRNA (PMID 33754447)
- [Hydrogen Peroxide co-treated with TNFSF11 protein] affects the expression of OSCAR protein (PMID 33754447)
- [Hydrogen Peroxide co-treated with N-(oxo-5,6-dihydrophenanthridin-2-yl)-N,N-dimethylacetamide hydrochloride] results in increased phosphorylation of OTUB1 protein (PMID 31494107)
- N-(oxo-5,6-dihydrophenanthridin-2-yl)-N,N-dimethylacetamide hydrochloride promotes the reaction [Hydrogen Peroxide results in increased phosphorylation of PABPN1 protein] (PMID 31494107)
- [Hydrogen Peroxide co-treated with N-(oxo-5,6-dihydrophenanthridin-2-yl)-N,N-dimethylacetamide hydrochloride] results in increased phosphorylation of PAK1 protein (PMID 31494107)
- [Hydrogen Peroxide co-treated with N-(oxo-5,6-dihydrophenanthridin-2-yl)-N,N-dimethylacetamide hydrochloride] results in increased phosphorylation of PAK2 protein (PMID 31494107)
- [Hydrolyzable Tannins results in decreased activity of PARG protein] which results in decreased susceptibility to Hydrogen Peroxide (PMID 11593040)
- [nobotanin B results in decreased activity of PARG protein] which results in decreased susceptibility to Hydrogen Peroxide (PMID 11593040)
- PARG protein promotes the reaction [Hydrogen Peroxide results in increased uptake of Calcium] (PMID 20878536)
- PARG protein results in increased susceptibility to Hydrogen Peroxide (PMID 20878536)
- PARK7 protein affects the metabolism of Hydrogen Peroxide (PMID 24936441)
- PRKN gene mutant form inhibits the reaction [Hydrogen Peroxide affects the localization of PARK7 protein] (PMID 22872702)
- benzamide inhibits the reaction [[Hydrogen Peroxide results in increased activity of PARP1 protein] which results in decreased abundance of NAD] (PMID 11593040)
- [benzamide results in decreased activity of PARP1 protein] which results in decreased susceptibility to Hydrogen Peroxide (PMID 11593040)
- erigeroflavanone inhibits the reaction [Hydrogen Peroxide results in increased cleavage of PARP1 protein] (PMID 19557877)
- Hydrogen Peroxide results in increased activity of and results in increased ADP-ribosylation of PARP1 protein (PMID 17961220)
- [Hydrogen Peroxide results in increased activity of and results in increased ADP-ribosylation of PARP1 protein] which results in increased ADP-ribosylation of and results in decreased activity of SP1 protein (PMID 17961220)
- [Hydrogen Peroxide results in increased activity of PARP1 protein] which results in decreased abundance of NAD (PMID 11593040)
- Hydrolyzable Tannins inhibits the reaction [[Hydrogen Peroxide results in increased activity of PARP1 protein] which results in decreased abundance of NAD] (PMID 11593040)
- olaparib inhibits the reaction [Hydrogen Peroxide results in increased activity of PARP1 protein] (PMID 24814482)
- PARP1 gene mutant form results in decreased susceptibility to Hydrogen Peroxide (PMID 17438151)
- PARP1 protein promotes the reaction [Hydrogen Peroxide results in increased uptake of Calcium] (PMID 20878536)
- PARP1 protein results in increased susceptibility to Hydrogen Peroxide (PMID 20878536, 26218895)
- Quercetin inhibits the reaction [Hydrogen Peroxide results in increased cleavage of PARP1 protein] (PMID 15876423)
- SOD2 mutant form inhibits the reaction [Hydrogen Peroxide results in increased cleavage of PARP1 protein] (PMID 24740755)
- Sodium Selenite inhibits the reaction [Hydrogen Peroxide results in decreased expression of PDGFRA mRNA] (PMID 17997286)
- [Hydrogen Peroxide co-treated with N-(oxo-5,6-dihydrophenanthridin-2-yl)-N,N-dimethylacetamide hydrochloride] results in increased phosphorylation of PDHA1 protein (PMID 31494107)
- PI103 inhibits the reaction [Hydrogen Peroxide results in increased phosphorylation of PDPK1 protein] (PMID 27494022)
- Quercetin inhibits the reaction [Hydrogen Peroxide results in increased phosphorylation of PDPK1 protein] (PMID 27494022)
- [Hydrogen Peroxide co-treated with N-(oxo-5,6-dihydrophenanthridin-2-yl)-N,N-dimethylacetamide hydrochloride] results in increased phosphorylation of PDXDC1 protein (PMID 31494107)
- N-(2-(4-bromocinnamylamino)ethyl)-5-isoquinolinesulfonamide inhibits the reaction [Hydrogen Peroxide results in increased expression of PGR mRNA] (PMID 21220312)
- U 0126 inhibits the reaction [Hydrogen Peroxide results in increased expression of PGR mRNA] (PMID 21220312)
- [Hydrogen Peroxide co-treated with N-(oxo-5,6-dihydrophenanthridin-2-yl)-N,N-dimethylacetamide hydrochloride] results in increased phosphorylation of PHACTR4 protein (PMID 31494107)
- [Hydrogen Peroxide co-treated with N-(oxo-5,6-dihydrophenanthridin-2-yl)-N,N-dimethylacetamide hydrochloride] results in increased phosphorylation of PHF2 protein (PMID 31494107)
- [Hydrogen Peroxide co-treated with procyanidin B2] results in increased expression of PIK3C3 mRNA (PMID 27057282)
- PINK1 protein affects the reaction [Hydrogen Peroxide results in increased chemical synthesis of Reactive Oxygen Species] (PMID 21421046)
- [Hydrogen Peroxide co-treated with N-(oxo-5,6-dihydrophenanthridin-2-yl)-N,N-dimethylacetamide hydrochloride] results in increased phosphorylation of PLA2G4A protein (PMID 31494107)
- N-(oxo-5,6-dihydrophenanthridin-2-yl)-N,N-dimethylacetamide hydrochloride inhibits the reaction [Hydrogen Peroxide results in increased phosphorylation of PLEC protein] (PMID 31494107)
- [Hydrogen Peroxide co-treated with N-(oxo-5,6-dihydrophenanthridin-2-yl)-N,N-dimethylacetamide hydrochloride] results in increased phosphorylation of PNISR protein (PMID 31494107)
- [Hydrogen Peroxide co-treated with N-(oxo-5,6-dihydrophenanthridin-2-yl)-N,N-dimethylacetamide hydrochloride] results in increased phosphorylation of POLA2 protein (PMID 31494107)
- PON2 protein results in decreased susceptibility to Hydrogen Peroxide (PMID 21354197)
- diphenyleneiodonium inhibits the reaction [[POR protein results in increased metabolism of Diquat] which results in increased abundance of Hydrogen Peroxide] (PMID 21215309)
- [POR protein results in increased metabolism of Diquat] which results in increased abundance of Hydrogen Peroxide (PMID 21215309)
- POU1F1 gene mutant form results in decreased susceptibility to Hydrogen Peroxide (PMID 15701676, 16713617)
- PPARG gene polymorphism results in decreased abundance of Hydrogen Peroxide (PMID 18083318)
- PPARG protein affects the abundance of Hydrogen Peroxide (PMID 18083318)
- [Hydrogen Peroxide co-treated with Staurosporine] results in increased acetylation of PPARGC1A protein (PMID 23293585)
- Resveratrol inhibits the reaction [[Hydrogen Peroxide co-treated with Staurosporine] results in increased acetylation of PPARGC1A protein] (PMID 23293585)
- [Hydrogen Peroxide co-treated with N-(oxo-5,6-dihydrophenanthridin-2-yl)-N,N-dimethylacetamide hydrochloride] results in increased phosphorylation of PPFIBP1 protein (PMID 31494107)
- [Hydrogen Peroxide co-treated with N-(oxo-5,6-dihydrophenanthridin-2-yl)-N,N-dimethylacetamide hydrochloride] results in increased phosphorylation of PPP1R10 protein (PMID 31494107)
- [Hydrogen Peroxide co-treated with N-(oxo-5,6-dihydrophenanthridin-2-yl)-N,N-dimethylacetamide hydrochloride] results in increased phosphorylation of PPP1R12A protein (PMID 31494107)
- [Hydrogen Peroxide co-treated with N-(oxo-5,6-dihydrophenanthridin-2-yl)-N,N-dimethylacetamide hydrochloride] results in increased phosphorylation of PPP1R18 protein (PMID 31494107)
- [Hydrogen Peroxide co-treated with N-(oxo-5,6-dihydrophenanthridin-2-yl)-N,N-dimethylacetamide hydrochloride] results in increased phosphorylation of PPP3CA protein (PMID 31494107)
- N-(oxo-5,6-dihydrophenanthridin-2-yl)-N,N-dimethylacetamide hydrochloride promotes the reaction [Hydrogen Peroxide results in increased phosphorylation of PPP4R2 protein] (PMID 31494107)
- Acetylcysteine inhibits the reaction [Hydrogen Peroxide results in decreased expression of PPP5C protein] (PMID 19038359)
- PRDX6 gene mutant form results in increased susceptibility to Hydrogen Peroxide (PMID 12732627)
- SN50 peptide inhibits the reaction [Hydrogen Peroxide results in decreased expression of PRDX6 protein] (PMID 26447207)
- [PI103 co-treated with Hydrogen Peroxide] results in decreased expression of PRKCA protein (PMID 27494022)
- [Quercetin co-treated with Hydrogen Peroxide] results in decreased expression of PRKCA protein (PMID 27494022)
- Hydrogen Peroxide inhibits the reaction [Rotenone inhibits the reaction [Oxygen deficiency results in increased activity of PRKCE protein]] (PMID 17087917)
- Edetic Acid inhibits the reaction [[Hydrogen Peroxide co-treated with Copper] results in increased cleavage of PRNP protein] (PMID 16595185)
- Edetic Acid inhibits the reaction [[Hydrogen Peroxide co-treated with Iron] results in increased cleavage of PRNP protein] (PMID 16595185)
- [Hydrogen Peroxide co-treated with Copper] results in increased cleavage of PRNP protein (PMID 16595185)
- [[Hydrogen Peroxide co-treated with Copper] results in increased cleavage of PRNP protein] promotes the reaction [PRNP protein binds to PRNP protein] (PMID 16595185)
- [Hydrogen Peroxide co-treated with Iron] results in increased cleavage of PRNP protein (PMID 16595185)
- [[PRNP protein binds to Copper] which co-treated with Hydrogen Peroxide] promotes the reaction [PRNP protein binds to PRNP protein] (PMID 16595185)
- [[PRNP protein binds to Copper] which co-treated with Hydrogen Peroxide] results in increased cleavage of PRNP protein (PMID 16595185)
- [[PRNP protein binds to Copper] which co-treated with Hydrogen Peroxide] results in increased cleavage of [PRNP protein binds to PRNP protein] (PMID 16595185)
- [[PRNP protein binds to Manganese] which co-treated with Hydrogen Peroxide] results in increased cleavage of PRNP protein (PMID 16595185)
- [[PRNP protein binds to Manganese] which co-treated with Hydrogen Peroxide] results in increased cleavage of [PRNP protein binds to PRNP protein] (PMID 16595185)
- PRNP protein results in decreased susceptibility to Hydrogen Peroxide (PMID 17483122)
- PRNP protein results in increased susceptibility to Hydrogen Peroxide (PMID 12500977)
- PROP1 gene mutant form results in decreased susceptibility to Hydrogen Peroxide (PMID 15701676, 16713617)
- [Hydrogen Peroxide co-treated with N-(oxo-5,6-dihydrophenanthridin-2-yl)-N,N-dimethylacetamide hydrochloride] results in increased phosphorylation of PRRC2C protein (PMID 31494107)
- [Hydrogen Peroxide co-treated with N-(oxo-5,6-dihydrophenanthridin-2-yl)-N,N-dimethylacetamide hydrochloride] results in increased phosphorylation of PRUNE2 protein (PMID 31494107)
- [Hydrogen Peroxide co-treated with N-(oxo-5,6-dihydrophenanthridin-2-yl)-N,N-dimethylacetamide hydrochloride] results in increased phosphorylation of PSMA5 protein (PMID 31494107)
